Mtm1 (MGI:MGI:1099452)
GO-CAM causal activity model. Organism: Mus musculus.

Annotated activities:
- Mtm1 acts causally upstream of or within negative regulation of autophagosome assembly (occurs in skeletal muscle tissue) [mutant phenotype: PMID 23695157]
- Mtm1 acts causally upstream of or within muscle cell cellular homeostasis [mutant phenotype: PMID 12391329]
- Mtm1 acts causally upstream of or within negative regulation of proteasomal ubiquitin-dependent protein catabolic process (occurs in skeletal muscle tissue) [mutant phenotype: PMID 23695157]
- Mtm1 acts causally upstream of or within negative regulation of TOR signaling (occurs in skeletal muscle tissue) [mutant phenotype: PMID 23695157]
- Mtm1 acts causally upstream of or within positive regulation of skeletal muscle tissue growth (occurs in skeletal muscle tissue) [mutant phenotype: PMID 23695157]
- Mtm1 acts causally upstream of or within negative regulation of phosphatidylinositol 3-kinase/protein kinase B signal transduction (occurs in skeletal muscle tissue) [mutant phenotype: PMID 23695157]
- Mtm1 acts causally upstream of or within mitochondrion distribution (occurs in skeletal muscle tissue) [mutant phenotype: PMID 18434328]
Other statements:
- Mtm1 (located in I band (part of skeletal muscle tissue; part of cell of skeletal muscle)) [direct assay: PMID 18434328]